Automatic matches of the figure's words to Homo sapiens gene names (unchecked): TPP1, PDGFA, AREG, PFKFB2

Caption: Intrinsic and extrinsic factors regulating AT2 cell fate in aging lungs. This figure highlights the intrinsic and extrinsic factors that influence AT2 cell fate and repair capacity in aging lungs. Intrinsic factors include telomere dysfunction and metabolic dysregulation. Telomere dysfunction, along with DNA damage, occurs when telomeres uncap, driven by FBW7-mediated degradation of TPP1, leading to cellular senescence. Metabolic dysregulation, particularly inactivation of the AMPKPFKFB2 pathway, impairs glycolysis and promotes the formation of transitional AT2 cells, limiting their ability to differentiate and self-renew. Extrinsic factors include mechanical stress and changes in the alveolar microenvironment. Mechanical stress, caused by ECM remodeling and increased tissue stiffness, disrupts the Cdc42–YAP signaling axis, worsening alveolar remodeling and fibrosis in aging lungs. Additionally, the secretion of growth factors such as Wnt and Pdgfr is reduced in senescent fibroblasts (expressing p16INK4a), and aged immune cells (regulatory T cells and macrophages) further impair the regenerative capacity of AT2 cells. Collectively, these factors contribute to diminished lung repair and increased fibrosis in the aging lung. AT2 alveolar type 2 cells, FBW7 F-box and WD repeat domain containing 7, TPP1 telomere protection protein 1, AMPK AMP-activated protein kinase, PFKFB2 6-phosphofructo-2-kinase/fructose-2,6-bisphosphatase 2, Krt8 keratin 8, Cdc42 cell division control protein 42, YAP yes-associated protein, PDGFA platelet-derived growth factor A, p16INK4a cyclin-dependent kinase inhibitor 2A, ECM extracellular matrix
Paper: Alveolar epithelial type 2 cells in acute lung injury and acute respiratory distress syndrome: spatiotemporal fate and regulation. Wanda Bi, et al. Burns Trauma. 2025;13(NA). PMC12477755, F2
Pathway figure: Intrinsic and extrinsic factors regulating AT2 cell fate in aging lungs
